PEX21 (SGD:S000003471)
Organism: Saccharomyces cerevisiae S288C
Type: Gene Ontology causal activity model

Annotated activities:
- PEX21 acts in positive regulation of binding (input SES1) [direct assay: PMID 17451428]
- PEX21 acts in protein import into peroxisome matrix [genetic interaction: PMID 9864360]
- PEX21 has protein binding; input PEX7 [physical interaction: PMID 9864360]
Other statements:
- PEX21 (located in cytoplasm) [high throughput direct assay: PMID 22842922]
- PEX21 (located in cytosol) [direct assay: PMID 9864360]
- PEX21 (located in peroxisome) [direct assay: PMID 9864360]